Curated chemical-gene interactions, Comparative Toxicogenomics Database
Organism: Homo sapiens

Interactions in context:
- the compound binds to and results in decreased activity of ADRB1 protein (PMID 14730417)
- [the compound binds to and results in decreased activity of ADRB1 protein] which results in decreased abundance of Cyclic AMP (PMID 14730417)
- the compound inhibits the reaction [cyanopindolol binds to ADRB1 protein] (PMID 14730417)
- the compound inhibits the reaction [cyanopindolol binds to ADRB2 protein] (PMID 14730417)
- the compound binds to and results in decreased activity of ADRB3 protein (PMID 10952688)
- the compound inhibits the reaction [cyanopindolol binds to ADRB3 protein] (PMID 10344530, 14730417)
- the compound inhibits the reaction [[SR 59119A binds to and results in increased activity of ADRB3 protein] which results in increased abundance of Cyclic AMP] (PMID 10952688)

Compound: 3-(2-ethylphenoxy)-1-(1,2,3,4-tetrahydronaphth-1-ylamino)-2-propanol oxalate (MeSH C097869)
